CETP (cholesteryl ester transfer protein, plasma)
Signalling relations curated in SPIKE. Organism: Homo sapiens.

Interacts with: APOA1 (IP) [PMID 16189514]; EWSR1 (IP) [PMID 16713569]; ARPC3 (IP) [PMID 16169070]